A biochemical reaction

## Equation
D-Arabinose <=> D-Ribulose

## Compounds
D-Arabinose (C00216, C5H10O5)
D-Ribulose (C00309, C5H10O5)

## Substrate-product pairs
D-Arabinose / D-Ribulose (RC00516)

## Pathways
Pentose and glucuronate interconversions (map00040)

This reaction is D-arabinose aldose-ketose-isomerase.
KEGG reaction R01577

## Enzymes
D-arabinose isomerase (EC 5.3.1.3)

## Orthologs
L-fucose/D-arabinose isomerase (fucI, K01818): E. coli fucI

## Cross-references
RHEA: 13852
